Relations of Homo sapiens OR10A4 in Comparative Toxicogenomics Database, through Pathway Commons

OR10A4 is affected by benzo[a]pyrene [PMID 27901495]; crocidolite asbestos [PMID 17331233]; disodium selenite [PMID 18175754]; lead(0) [PMID 31636367]; valproic acid [PMID 29154799].